MNXR166766: (+)-thujan-3-ol dehydrogenase

Reaction: NADH + H(+) + (+)-thujan-3-one = (+)-thujan-3-ol + NAD(+)
Mass and charge balanced.
EC numbers: 1.1.1.323 ((+)-thujan-3-ol dehydrogenase)

The same reaction in each source database:
- Rhea 32343: (+)-thujan-3-ol + NAD(+) = (+)-thujan-3-one + NADH + H(+)
